L-tryptophan biosynthesis in Clostridium botulinum (strain Alaska E43 / Type E3)

Class: Amino-acid biosynthesis

Sub-pathway: L-tryptophan from chorismate
Step 5 of 5: Tryptophan synthase beta chain, gene trpB (CLH_1805), UniProt B2V2T4, EC 4.2.1.20
  (1S,2R)-1-C-(indol-3-yl)glycerol 3-phosphate + L-serine = D-glyceraldehyde 3-phosphate + L-tryptophan + H2O [RHEA:10532]
  Cofactors: pyridoxal 5'-phosphate
  Evidence for the pathway: by sequence model
